# Anemia, Megaloblastic
Organism: Homo sapiens
Source: DisGeNet, disease

Members (4):
DHFR, MAOB, TCN1, TCN2